# methane monooxygenase (soluble)
EC 1.14.13.25
Class: Oxidoreductases > Acting on paired donors, with incorporation or reduction of molecular oxygen > With NADH or NADPH as one donor, and incorporation of one atom of oxygen into the other donor
Systematic name: methane,NAD(P)H:oxygen oxidoreductase (hydroxylating)
Also called: methane hydroxylase

Reaction:
* methane + NAD(P)H + H+ + O2 = methanol + NAD(P)+ + H2O

Reactions in KEGG:
* Alkene + Oxygen + NADH + H+ <=> Epoxide + NAD+ + H2O (R02823)
* Trichloroethene + NADPH + Oxygen + H+ <=> TCE epoxide + NADP+ + H2O (R07098)
* Trichloroethene + NADH + H+ + Oxygen <=> TCE epoxide + NAD+ + H2O (R09141)
* 1,1,1-Trichloroethane + NADH + H+ + Oxygen <=> Trichloroethanol + NAD+ + H2O (R09148)
* Methane + Oxygen + NADH + H+ <=> Methanol + NAD+ + H2O (R01142)
* Methane + Oxygen + NADPH + H+ <=> Methanol + NADP+ + H2O (R01143)

Substrates:
* methane; NADH; NADPH; H+; O2

Products:
* methanol; NAD+; NADP+; H2O

Pathways:
* Methane metabolism (map00680)
* Metabolic pathways (map01100)
* Microbial metabolism in diverse environments (map01120)

Comment:
* The enzyme is soluble, in contrast to the particulate enzyme, EC 1.14.18.3. Broad specificity; many alkanes can be hydroxylated, and alkenes are converted into the corresponding epoxides; CO is oxidized to CO2, ammonia is oxidized to hydroxylamine, and some aromatic compounds and cyclic alkanes can also be hydroxylated, but more slowly.

Orthologs:
* methane monooxygenase component A beta chain (mmoY, K16158)
* methane monooxygenase component C (mmoC, K16161)
* methane monooxygenase component A alpha chain (mmoX, K16157)
* methane monooxygenase component A gamma chain (mmoZ, K16159)

History:
* EC 1.14.13.25 created 1984, modified 2011

References:
* Colby J et al. The soluble methane mono-oxygenase of Methylococcus capsulatus (Bath). Its ability to oxygenate n-alkanes, n-alkenes, ethers, and alicyclic, aromatic and heterocyclic compounds. Biochem J 165:395-402 (1977) PMID:411486
* Hyman MR and Wood PM. Methane oxidation by Nitrosomonas europaea. Biochem J 212:31-7 (1983) PMID:6870854
* Stirling DI and Dalton H. Properties of the methane mono-oxygenase from extracts of Methylosinus trichosporium OB3b and evidence for its similarity to the enzyme from Methylococcus capsulatus (Bath). Eur J Biochem 96:205-12 (1979) PMID:572296
* Tonge GM et al. Purification and properties of the methane mono-oxygenase enzyme system from Methylosinus trichosporium OB3b. Biochem J 161:333-44 (1977) PMID:15544
